RHEA:55676: chorismate + NH4(+) = (2S)-2-amino-4-deoxychorismate + H2O

Left side:
- chorismate [chorismate(2−)]: CHEBI:29748; formula C10H8O6, charge -2; SMILES C=C(O[C@@H]1C=C(C(=O)[O-])C=C[C@H]1O)C(=O)[O-]
- NH4(+) [ammonium]: CHEBI:28938; formula H4N, charge 1; SMILES [NH4+]
Right side:
- (2S)-2-amino-4-deoxychorismate [2-azaniumyl-2-deoxyisochorismate]: CHEBI:58792; formula C10H10NO5, charge -1; SMILES C=C(O[C@H]1C=CC=C(C(=O)[O-])[C@@H]1[NH3+])C(=O)[O-]
- H2O [water]: CHEBI:15377; formula H2O, charge 0; SMILES O
Reaction SMILES (left to right): C=C(O[C@@H]1C=C(C(=O)[O-])C=C[C@H]1O)C(=O)[O-].[H][N+]([H])([H])[H]>>C=C(O[C@H]1C=CC=C(C(=O)[O-])[C@@H]1[NH3+])C(=O)[O-].[H]O[H]
Status: approved, chemically balanced.
Cross-references: MetaCyc RXN-22711
Comment: RHEA:55676 part of RHEA:21732

Literature: PMID:19275258, PMID:11371633, PMID:23230967
